Epidermal growth factor receptor signaling pathway 11 (Mouse)
GO-CAM causal activity model. Organism: Mus musculus.
Sourced from: gomodel:R-HSA-212718
Gene products: Egf, Egfr, Plcg1

Steps, upstream to downstream:
1. receptor ligand activity, enabled by Egf [PMID 12761849, PMID 9529375]
   input: Egfr [PMID 9529375]
   occurs in: extracellular region [PMID 12761849]
   part of: epidermal growth factor receptor signaling pathway [PMID 12761849, PMID 9529375]
   directly positively regulates (+) step 2 (Egfr epidermal growth factor receptor activity) [PMID 2176151, PMID 9529375]

2. epidermal growth factor receptor activity, enabled by Egfr [PMID 2176151, PMID 9529375]
   occurs in: plasma membrane [PMID 21946538]
   part of: epidermal growth factor receptor signaling pathway [PMID 12761849, PMID 9529375]
   directly positively regulates (+) step 3 (Egfr protein tyrosine kinase activity) [PMID 2176151]

3. protein tyrosine kinase activity, enabled by Egfr [PMID 2472218]
   input: Plcg1 [PMID 2472218]
   occurs in: plasma membrane [PMID 21946538]
   part of: epidermal growth factor receptor signaling pathway [PMID 12761849]
   directly positively regulates (+) step 4 (Plcg1 C-type glycerophospholipase activity) [PMID 2472218, PMID 28004780, PMID 9529375]

4. C-type glycerophospholipase activity, enabled by Plcg1 [PMID 20510673, PMID 28004780]
   occurs in: plasma membrane [PMID 20510673]